One subsystem of Nogales2020 - Genome-scale metabolic network of Pseudomonas putida (iJN1462) (BioModels BIOMD0000001093), a genome-scale metabolic model of Pseudomonas putida: 9 reactions and 13 genes.
The model assigns no subsystems; reactions are grouped by the KEGG pathway of their KEGG reaction, so a group may be only a fragment of its pathway.

1. 3-hydroxyadipyl-CoA dehydrogenase (NAD+), EC 1.1.1.35, 1.1.1.157
   (3S)-3-Hydroxyadipyl-CoA + NAD+ ⇌ H+ + NADH + 3-Oxoadipyl-CoA  (cytosol)
   Genes: paaH [PP_3282]

2. 3-oxoadipyl-CoA thiolase, EC 2.3.1.16, 2.3.1.174
   CoA + 3-Oxoadipyl-CoA → Acetyl-CoA + Succinyl-CoA  (cytosol)
   Genes: paaJ [PP_3280] or pcaF-I [PP_1377]

3. Acetaldehyde dehydrogenase (acetylating), EC 1.2.1.10
   Acetaldehyde + CoA + NAD+ ⇌ Acetyl-CoA + H+ + NADH  (cytosol)
   Genes: pWW0_093

4. 4-hydroxy-2-oxopentanoate aldolase, EC 4.1.3.39, 4.1.2.n4
   4-Hydroxy-2-oxopentanoate → Acetaldehyde + Pyruvate  (cytosol)
   Genes: pWW0_092

5. Phenylalanine transaminase, EC 2.6.1.57, 2.6.1.5, 2.6.1.9, 2.6.1.1
   2-Oxoglutarate + L-Phenylalanine ⇌ L-Glutamate + Phenylpyruvate  (cytosol)
   Genes: tyrB [PP_1972] or amaC [PP_3590]

6. Phenylpyruvate decarboxylase, EC 4.1.1.-, 4.1.1.43
   H+ + Phenylpyruvate → CO2 + Phenylacetaldehyde  (cytosol)

7. Aldehyde dehydrogenase (phenylacetaldehyde, NAD), EC 1.2.1.5, 1.2.1.39
   H2O + NAD+ + Phenylacetaldehyde → 2 H+ + NADH + Phenylacetic acid  (cytosol)
   Genes: aldB-II [PP_2680] or (peaE [PP_3463] and PP_3464 and PP_3465)

8. Phenylacetate-CoA ligase, EC 6.2.1.30
   ATP + CoA + Phenylacetic acid → AMP + Phenylacetyl-CoA + Diphosphate  (cytosol)
   Genes: paaK [PP_3279]

9. 4-Coumarate:Coa Ligase (AMP-Forming), EC 6.2.1.12
   Trans 4 Hydroxycinnamate + ATP + CoA → AMP + P coumaroyl CoA C30H38N7O18P3S1 + Diphosphate  (cytosol)
   Genes: fcs [PP_3356]

Genes: paaH, pWW0_092, paaK, tyrB, amaC, pWW0_093, aldB-II, peaE, PP_3464, PP_3465, paaJ, pcaF-I, fcs

Subsystem: Phenylalanine metabolism